EC 3.5.2.6: beta-lactamase

Reaction catalysed:
- a beta-lactam + H2O = a substituted beta-amino acid
Other names: carbapenemase; cephalosporinase; penicillinase
Comments:
- Zinc is only requires in class-B enzymes.
- A group of enzymes of varying specificity hydrolyzing beta-lactams; some act more rapidly on penicillins, some more rapidly on cephalosporins.
- Formerly EC 3.5.2.8.
Class: Hydrolases (EC 3.-.-.-) > Acting on carbon-nitrogen bonds, other than peptide bonds (EC 3.5.-.-) > In cyclic amides (EC 3.5.2.-)
Rhea reactions: a beta-lactam + H2O = a substituted beta-amino acid (RHEA:20401)
Cofactors recorded on its proteins: Zn(2+) (33)
Pathways recorded on its proteins:
- Cell wall biogenesis; peptidoglycan biosynthesis (1)

Swiss-Prot proteins (181 in 78 organisms):
- Acinetobacter baumannii: OXA-23 (Q9L4P2), OXA-58 (Q2TR58)
- Acinetobacter radioresistens: blaOXA-133 (B3U538)
- Actinobacillus pleuropneumoniae (Haemophilus pleuropneumoniae): rob1 (P67920)
- Aeromonas hydrophila: aer1 (Q44056), cphA (P26918)
- Ailuropoda melanoleuca (Giant panda): DCLRE1B (D2H8V8)
- Amycolatopsis lactamdurans (Nocardia lactamdurans): bla (Q06316)
- Bacillus amyloliquefaciens (Bacillus velezensis): penP (Q44674)
- Bacillus cereus: penPC (P10424), blm (P04190), blaZ (P06548), P14488, blaY (P00809)
- Bacillus licheniformis: penP (P00808)
- Bacillus mycoides: blaCI (P28018)
- Bacillus sp. (strain 170): P10425
- Bacillus subtilis (strain 168): penP (P39824), ybxI (P54427)
- Bacillus thuringiensis: bla (Q45726)
- Bacteroides fragilis: ccrA (P25910)
- Bacteroides uniformis: cblA (P30898)
- Bos taurus (Bovine): DPEP1 (Q3SZM7), MBLAC2 (A5PJT0)
- Burkholderia multivorans (strain ATCC 17616 / 249): penA (Q02940)
- Chryseobacterium indologenes (Flavobacterium indologenes): IND-1 (Q9X482)
- Citrobacter amalonaticus: bla (Q9RMT4)
- Citrobacter freundii: ampC (P05193)
- Citrobacter koseri (Citrobacter diversus): P22390
- Danio rerio (Zebrafish) (Brachydanio rerio): dclre1b (B0V2S2)
- Elizabethkingia meningoseptica (Chryseobacterium meningosepticum): blaB1 (O08498), blaB2 (Q9RB01), blaB3 (Q9K303), blaB4 (Q9XBN7), blaB5 (Q9KJA9), blaB6 (Q9KJB0), blaB7 (Q9KJA8), blaB8 (Q9KJA7)
- Enterobacter cloacae: ampC (P05364), P18251, nmcA (P52663)
- Escherichia coli: bla (P0AD63), bla (Q9S169), bla (P0A9Z7), bla (Q93LM8), bla (O08337), bla (P62593), VIM-2 (Q5U7L7), bla (A0A649V088), bla (P28585), bla (Q8KSA6), bla (E1ANH6), OXA-1 (P13661), bla (P0A1V9), bla (P35695), bla (Q47066), bla (O69395)
- Escherichia coli (strain K12): ampC (P00811), dacA (P0AEB2)
- Escherichia coli O25b:H4: bla (A0A5R8T042)
- Gallus gallus (Chicken): DCLRE1A (Q5QJC4), DCLRE1B (Q5QJC3), MBLAC2 (Q5F336)
- Haemophilus influenzae: rob1 (P67918)
- Helicobacter pylori (strain ATCC 700392 / 26695) (Campylobacter pylori): hcpA (O25001), hcpB (O25103), hcpC (O25728), hcpD (O24968), hcpE (O25021)
- Helicobacter pylori (strain J99 / ATCC 700824) (Campylobacter pylori J99): hcpA (Q9ZMM1), hcpC (Q9ZKB5), hcpD (Q9ZMS0), hcpE (Q9ZMJ9)
- Homo sapiens (Human): DCLRE1A (Q6PJP8), DCLRE1B (Q9H816), DPEP1 (P16444), MBLAC2 (Q68D91)
- Kitasatospora aureofaciens (Streptomyces aureofaciens): bla (P10509)
- Klebsiella aerogenes (Enterobacter aerogenes): blaCMY-10 (Q99QC1), bla (P0A3M4)
- Klebsiella oxytoca: bla (Q848S4), blaT-12b (Q48406), bla (Q848S6), bla (P22391), bla (P23954)
- Klebsiella pneumoniae: bla (Q9S424), bla (P0AD64), bla (Q9AHN9), bla (P0A9Z8), bla (P30896), bla (P37323), bla (P0A3M1), bla (P96348), P05192, ges-1 (Q9KJY7), blaGES-5 (Q09HD0), blaNDM-1 (C7C422), blaCMY-4 (O53044), blaCMY-1 (P71420), blaCMY-2 (Q48434), KPC-2 (Q9F663), OXA-48 (Q6XEC0), bla (P0A3M3)
- Klebsiella pneumoniae subsp. ozaenae: bla (P0A9Z9)
- Lysobacter lactamgenus: Q48743
- Mannheimia haemolytica (Pasteurella haemolytica): rob1 (P67919)
- Moraxella catarrhalis (Branhamella catarrhalis): bla (Q59514)
- Morganella morganii (Proteus morganii): ampC (P94958)
- Mus musculus (Mouse): Dclre1a (Q9JIC3), Dclre1b (Q8C7W7), Dpep1 (P31428), Mblac2 (Q8BL86)
- Mycobacterium bovis (strain ATCC BAA-935 / AF2122/97): blaC (P0A5I7)
- Mycobacterium tuberculosis (strain ATCC 25177 / H37Ra): blaC (A5U493)
- Mycobacterium tuberculosis (strain ATCC 25618 / H37Rv): blaC (P9WKD3), lipL (P71778), rnj (P9WGZ9)
- Mycobacterium tuberculosis (strain CDC 1551 / Oshkosh): blaC (P9WKD2)
- Mycolicibacterium fortuitum (Mycobacterium fortuitum): blaF (Q59517)
- Nocardia asteroides: bla (Q9EZQ7)
- Nocardia farcinica (strain IFM 10152): bla (Q5YXD6)
- Oryctolagus cuniculus (Rabbit): DPEP1 (P31429)
- Ovis aries (Sheep): DPEP1 (P43477)
- Phocaeicola vulgatus (Bacteroides vulgatus): cfxA (P30899)
- Proteus mirabilis: blaP (P30897)
- Proteus vulgaris: blaB (P52664), P80298
- Providencia stuartii: ampC (O69773)
- Pseudomonas aeruginosa: bla (P0A3M2), bla-imp13 (Q7WYA8), blaGES-2 (Q93F76), blaVEB-1 (O87489), VIM-7 (Q840P9), carB3 (P37322), carB4 (Q51355), PER-1 (P37321), lcr1 (Q00983), OXA-10 (P14489), bla (Q06778), bla (Q51574), bla (O07293), bla (Q9R976), bla (O84955), bla (Q51429), bla (Q00982), pse1 (Q03170), pse4 (P16897)
- Pseudomonas aeruginosa (strain ATCC 15692 / DSM 22644 / CIP 104116 / JCM 14847 / LMG 12228 / 1C / PRS 101 / PAO1): ampC (P24735), VIM-1 (A0A0F7KYQ8)
- Pseudomonas fluorescens: ampC (P85302)
- Psychrobacter immobilis: ampC (O05465)
- Rattus norvegicus (Rat): Dclre1b (Q4KLY6), Dpep1 (P31430)
- Rhodobacter capsulatus (Rhodopseudomonas capsulata): P14171
- Salmonella typhi: bla (P62594)
- Salmonella typhimurium: bla (P0AA00), bla (P74841), bla (O33807), bla (O65975), bla (O65976), bla (P0A1V8)
- Serratia fonticola: P80545
- Serratia marcescens: ampC (P18539), SME-1 (P52682), P52699
- Staphylococcus aureus: blaZ (P00807)
- Stenotrophomonas maltophilia (Pseudomonas maltophilia) (Xanthomonas maltophilia): P52700, P96465
- Streptomyces albus G: P14559
- Streptomyces badius: P35391
- Streptomyces cacaoi: blaL (Q03680), blaU (P14560)
- Streptomyces cellulosae: bla (Q06650)
- Streptomyces fradiae (Streptomyces roseoflavus): blaF (P35392)
- Streptomyces griseus: P81173
- Streptomyces lavendulae: P35393
- Sus scrofa (Pig): DPEP1 (P22412)
- Trichophyton mentagrophytes (strain ATCC MYA-4681 / CBS 112371) (Arthroderma benhamiae): ARB_00930 (D4AXL1)
- Vibrio cholerae: carB6 (P81781)
- Yersinia enterocolitica: ampC (P45460), blaA (Q01166)
